# Il6ra+Il6st
Organism: Mus musculus

Ligands in cell-cell communication lists:
Il6 (Interleukin-6): listed by CellChatDB v2, LIANA mouse consensus; IL6 signalling; secreted signaling; KEGG: mmu04060